NR2F1-AS1 (Homo sapiens): relations recorded in Comparative Toxicogenomics Database
This database curates links between chemicals and genes. Its gene-to-gene pairs are inferred by rule, often only because both genes are linked to the same chemical, so the cited papers may not show a direct effect.

NR2F1-AS1 has its expression controlled by NOG [PMID 27188386].
NR2F1-AS1 is affected by benzo[a]pyrene [PMID 27901495]; benzo[e]pyrene [PMID 30157460]; butanal [PMID 26079696]; cisplatin [PMID 27392435]; dorsomorphin [PMID 27188386]; entinostat [PMID 26272509, 27188386]; mercury dibromide [PMID 26272509, 27188386]; methapyrilene [PMID 30157460]; methylmercury chloride [PMID 28001369]; p-chloromercuribenzoic acid [PMID 26272509, 27188386]; pentanal [PMID 26079696]; propofol [PMID 35238236]; silicon dioxide [PMID 25895662]; trichostatin A [PMID 26272509, 27188386]; valproic acid [PMID 26272509, 27188386, 28001369, 29154799].